Relations of Homo sapiens ICA1L in Comparative Toxicogenomics Database, through Pathway Commons
This database curates links between chemicals and genes. Its gene-to-gene pairs are inferred by rule, often only because both genes are linked to the same chemical, so the cited papers may not show a direct effect.

ICA1L has its expression controlled by NOG [PMID 27188386].
ICA1L is affected by CGP 52608 [PMID 28238834]; aflatoxin B1 [PMID 27153756]; all-trans-retinoic acid [PMID 33167477]; benzo[a]pyrene [PMID 27901495]; butan-1-ol [PMID 29432896]; cisplatin [PMID 27392435]; dorsomorphin [PMID 27188386]; doxorubicin [PMID 29803840]; hydrogen peroxide [PMID 21179406]; lead(0) [PMID 19921347]; methylmercury chloride [PMID 26272509, 27188386, 28001369]; p-chloromercuribenzoic acid [PMID 27188386]; pentanal [PMID 26079696]; sunitinib [PMID 31533062].
ICA1L is in a complex with RORA.